Organism: Arabidopsis thaliana
Source: PlantRegMap (part 2 of 2)

- AT3G23300, S-adenosyl-L-methionine-dependent methyltransferases superfamily protein: ChIP-seq (seedling)
- KINESIN-12B (AT3G23670), phragmoplast-associated kinesin-related protein: ChIP-seq (seedling)
- Tic22-III (AT3G23710), Tic22-like family protein: ChIP-seq (seedling)
- AT3G23750, Leucine-rich repeat protein kinase family protein: ChIP-seq (seedling)
- GRP4 (AT3G23830), glycine-rich RNA-binding protein 4: ChIP-seq (seedling)
- AT3G24240, Leucine-rich repeat receptor-like protein kinase family protein: ChIP-seq (seedling)
- MYB305 (AT3G24310), myb domain protein 305: ChIP-seq (seedling)
- CDC45 (AT3G25100), cell division cycle 45: ChIP-seq (seedling)
- AT3G26550, Cysteine/Histidine-rich C1 domain family protein: ChIP-seq (seedling)
- CCL (AT3G26740), CCR-like protein: ChIP-seq (seedling)
- UKL5 (AT3G27440), uridine kinase-like 5: ChIP-seq (seedling)
- LHCB2.3 (AT3G27690), photosystem II light harvesting complex protein 2.3: ChIP-seq (seedling)
- RPL12-A (AT3G27830), ribosomal protein L12-A: ChIP-seq (seedling)
- RPL12-C (AT3G27850), ribosomal protein L12-C: ChIP-seq (seedling)
- AT3G27884, ncRNA: ChIP-seq (seedling)
- SWEET4 (AT3G28007), Nodulin MtN3 family protein: ChIP-seq (seedling)
- PMZ (AT3G28210), zinc finger (AN1-like) family protein: ChIP-seq (seedling)
- CYP81D11 (AT3G28740), Cytochrome P450 superfamily protein: ChIP-seq (seedling)
- AT3G43430, RING/U-box superfamily protein: ChIP-seq (seedling)
- FAMT (AT3G44860), farnesoic acid carboxyl-O-methyltransferase: ChIP-seq (seedling)
- AT3G45050, uncharacterized protein: ChIP-seq (seedling)
- AT3G45090, P-loop containing nucleoside triphosphate hydrolases superfamily protein: ChIP-seq (seedling)
- AT3G45638, ncRNA: ChIP-seq (seedling)
- MPK3 (AT3G45640), mitogen-activated protein kinase 3: ChIP-seq (seedling)
- NAXT1 (AT3G45650), nitrate excretion transporter1: ChIP-seq (seedling)
- AT3G47210, hypothetical protein (DUF247): ChIP-seq (seedling)
- AT3G47250, transmembrane protein, putative (DUF247): ChIP-seq (seedling)
- MYB94 (AT3G47600), myb domain protein 94: ChIP-seq (seedling)
- ABCA4 (AT3G47750), ATP binding cassette subfamily A4: ChIP-seq (seedling)
- PIMT1 (AT3G48330), protein-l-isoaspartate methyltransferase 1: ChIP-seq (seedling)
- CXE13 (AT3G48700), carboxyesterase 13: ChIP-seq (seedling)
- AT3G49310, Major facilitator superfamily protein: ChIP-seq (seedling)
- AT3G49410, Transcription factor IIIC, subunit 5: ChIP-seq (seedling)
- AT3G49550, uncharacterized protein: ChIP-seq (seedling)
- STY1 (AT3G51060), Lateral root primordium (LRP) protein-like protein: ChIP-seq (seedling)
- AT3G51171, F-box and associated interaction domains-containing protein: ChIP-seq (seedling)
- PAD1 (AT3G51260), 20S proteasome alpha subunit PAD1: ChIP-seq (seedling)
- EM1 (AT3G51810), Stress induced protein: ChIP-seq (seedling)
- BZIP24 (AT3G51960), basic leucine zipper 24: ChIP-seq (seedling)
- AT3G52240, transcriptional regulator ATRX: ChIP-seq (seedling)
- AT3G52250, Duplicated homeodomain-like superfamily protein: ChIP-seq (seedling)
- KIPK (AT3G52890), KCBP-interacting protein kinase: ChIP-seq (seedling)
- AT3G53010, carbohydrate esterase, putative (DUF303): ChIP-seq (seedling)
- AT3G53040, late embryogenesis abundant protein, putative / LEA protein: ChIP-seq (seedling)
- UGT73D1 (AT3G53150), UDP-glucosyl transferase 73D1: ChIP-seq (seedling)
- UGT73C7 (AT3G53160), UDP-glucosyl transferase 73C7: ChIP-seq (seedling)
- AT3G53650, Histone superfamily protein: ChIP-seq (seedling)
- PUB14 (AT3G54850), plant U-box 14: ChIP-seq (seedling)
- ABCG16 (AT3G55090), ABC-2 type transporter family protein: ChIP-seq (seedling)
- AT3G55640, Mitochondrial substrate carrier family protein: ChIP-seq (seedling)
- ROPGEF6 (AT3G55660), ROP (rho of plants) guanine nucleotide exchange factor 6: ChIP-seq (seedling)
- AT3G55690, uncharacterized protein: ChIP-seq (seedling)
- AT3G55700, UDP-Glycosyltransferase superfamily protein: ChIP-seq (seedling)
- AT3G55940, Phosphoinositide-specific phospholipase C family protein: ChIP-seq (seedling)
- AT3G55960, Haloacid dehalogenase-like hydrolase (HAD) superfamily protein: ChIP-seq (seedling)
- UGP3 (AT3G56040), UDP-glucose pyrophosphorylase 3: ChIP-seq (seedling)
- WRKY70 (AT3G56400), WRKY DNA-binding protein 70: ChIP-seq (seedling)
- AT3G56430, import inner membrane translocase subunit: ChIP-seq (seedling)
- BZIP49 (AT3G56660), basic region/leucine zipper motif protein 49: ChIP-seq (seedling)
- AT3G56870, uncharacterized protein: ChIP-seq (seedling)
- AT3G56920, DHHC-type zinc finger family protein: ChIP-seq (seedling)
- SDP1-LIKE (AT3G57140), sugar-dependent 1-like protein: ChIP-seq (seedling)
- BPG2 (AT3G57180), P-loop containing nucleoside triphosphate hydrolases superfamily protein: ChIP-seq (seedling)
- EIF3E (AT3G57290), eukaryotic translation initiation factor 3E: ChIP-seq (seedling)
- INO80 (AT3G57300), DNA helicase INO80-like protein: ChIP-seq (seedling)
- AT3G57350, Nucleoporin interacting component (Nup93/Nic96-like) family protein: ChIP-seq (seedling)
- AT3G57420, transmembrane protein, putative (DUF288): ChIP-seq (seedling)
- AT3G57710, Protein kinase superfamily protein: ChIP-seq (seedling)
- AT3G57720, Protein kinase superfamily protein: ChIP-seq (seedling)
- PDCB5 (AT3G58100), plasmodesmata callose-binding protein 5: ChIP-seq (seedling)
- LBD29 (AT3G58190), lateral organ boundaries-domain 29: ChIP-seq (seedling)
- AT3G58470, nucleic acid binding / methyltransferase: ChIP-seq (seedling)
- AT3G58540, uncharacterized protein: ChIP-seq (seedling)
- AT3G58660, Ribosomal protein L1p/L10e family: ChIP-seq (seedling)
- AT3G59120, Cysteine/Histidine-rich C1 domain family protein: ChIP-seq (seedling)
- AT3G59210, F-box/RNI-like superfamily protein: ChIP-seq (seedling)
- AT3G59870, uncharacterized protein: ChIP-seq (seedling)
- AT3G60050, Pentatricopeptide repeat (PPR) superfamily protein: ChIP-seq (seedling)
- AT3G60060, NAD(P)-binding Rossmann-fold superfamily protein: ChIP-seq (seedling)
- AT3G61010, Ferritin/ribonucleotide reductase-like family protein: ChIP-seq (seedling)
- NTMC2T4 (AT3G61050), Calcium-dependent lipid-binding (CaLB domain) family protein: ChIP-seq (seedling)
- AT3G61100, Putative endonuclease or glycosyl hydrolase: ChIP-seq (seedling)
- RS27A (AT3G61110), ribosomal protein S27: ChIP-seq (seedling)
- AT3G61410, U-box kinase family protein: ChIP-seq (seedling)
- HWS (AT3G61590), Galactose oxidase/kelch repeat superfamily protein: ChIP-seq (seedling)
- AT3G61763: ChIP-seq (seedling)
- MIR166b (AT3G61897), ncRNA: ChIP-seq (seedling)
- AT3G62240, RING/U-box superfamily protein: ChIP-seq (seedling)
- UBQ5 (AT3G62250), ubiquitin 5: ChIP-seq (seedling)
- AT3G62470, Pentatricopeptide repeat (PPR) superfamily protein: ChIP-seq (seedling)
- CSP41A (AT3G63140), chloroplast stem-loop binding protein of 41 kDa: ChIP-seq (seedling)
- AT3G63270, nuclease: ChIP-seq (seedling)
- AT3G63360, defensin-like protein: ChIP-seq (seedling)
- OTP86 (AT3G63370), Tetratricopeptide repeat (TPR)-like superfamily protein: ChIP-seq (seedling)
- APG1 (AT3G63410), S-adenosyl-L-methionine-dependent methyltransferases superfamily protein: ChIP-seq (seedling)
- GG1 (AT3G63420), Ggamma-subunit 1: ChIP-seq (seedling)
- BRCA2(IV) (AT4G00020), BREAST CANCER 2 like 2A: ChIP-seq (seedling)
- GPAT8 (AT4G00400), glycerol-3-phosphate acyltransferase 8: ChIP-seq (seedling)
- AT4G00520, Acyl-CoA thioesterase family protein: ChIP-seq (seedling)
- AT4G00750, S-adenosyl-L-methionine-dependent methyltransferases superfamily protein: ChIP-seq (seedling)
- LIF2 (AT4G00830), RNA-binding (RRM/RBD/RNP motifs) family protein: ChIP-seq (seedling)
- AT4G01735, polyhomeotic-like protein: ChIP-seq (seedling)
- AT4G01740, Cysteine/Histidine-rich C1 domain family protein: ChIP-seq (seedling)
- AT4G02010, Protein kinase superfamily protein: ChIP-seq (seedling)
- SYP42 (AT4G02195), syntaxin of plants 42: ChIP-seq (seedling)
- AT4G02200, Drought-responsive family protein: ChIP-seq (seedling)
- EID1 (AT4G02440), F-box family protein: ChIP-seq (seedling)
- AT4G02465, uncharacterized protein: ChIP-seq (seedling)
- AT4G02800, GRIP/coiled-coil protein: ChIP-seq (seedling)
- ABP1 (AT4G02980), endoplasmic reticulum auxin binding protein 1: ChIP-seq (seedling)
- BSM (AT4G02990), Mitochondrial transcription termination factor family protein: ChIP-seq (seedling)
- AOP1 (AT4G03070), 2-oxoglutarate (2OG) and Fe(II)-dependent oxygenase superfamily protein: ChIP-seq (seedling)
- SYP123 (AT4G03330), syntaxin of plants 123: ChIP-seq (seedling)
- ATHM2 (AT4G03520), Thioredoxin superfamily protein: ChIP-seq (seedling)
- AT4G07825, uncharacterized protein: ChIP-seq (seedling)
- ISA3 (AT4G09020), isoamylase 3: ChIP-seq (seedling)
- GASA3 (AT4G09600), GAST1 protein homolog 3: ChIP-seq (seedling)
- AT4G09750, NAD(P)-binding Rossmann-fold superfamily protein: ChIP-seq (seedling)
- AT4G11350, transferring glycosyl group transferase (DUF604): ChIP-seq (seedling)
- AT4G12680, uncharacterized protein: ChIP-seq (seedling)
- AT4G13710, Pectin lyase-like superfamily protein: ChIP-seq (seedling)
- RALFL32 (AT4G14010), ralf-like 32: ChIP-seq (seedling)
- AT4G14230, CBS domain protein with a domain protein (DUF21): ChIP-seq (seedling)
- AT4G14240, CBS domain protein with a domain protein (DUF21): ChIP-seq (seedling)
- AO1 (AT4G14940), amine oxidase 1: ChIP-seq (seedling)
- AT4G15240, glycosyltransferase (DUF604): ChIP-seq (seedling)
- CYP702A6 (AT4G15396), cytochrome P450, family 702, subfamily A, polypeptide 6: ChIP-seq (seedling)
- AT4G17180, O-Glycosyl hydrolases family 17 protein: ChIP-seq (seedling)
- AT4G17245, RING/U-box superfamily protein: ChIP-seq (seedling)
- AT4G17470, alpha/beta-Hydrolases superfamily protein: ChIP-seq (seedling)
- PUP10 (AT4G18210), purine permease 10: ChIP-seq (seedling)
- AT4G18220, Drug/metabolite transporter superfamily protein: ChIP-seq (seedling)
- GOX3 (AT4G18360), Aldolase-type TIM barrel family protein: ChIP-seq (seedling)
- AT4G18670, Leucine-rich repeat (LRR) family protein: ChIP-seq (seedling)
- AT4G18920, histone acetyltransferase (DUF1264): ChIP-seq (seedling)
- ERD3 (AT4G19120), S-adenosyl-L-methionine-dependent methyltransferases superfamily protein: ChIP-seq (seedling)
- CYP707A1 (AT4G19230), cytochrome P450, family 707, subfamily A, polypeptide 1: ChIP-seq (seedling)
- AT4G19570, Chaperone DnaJ-domain superfamily protein: ChIP-seq (seedling)
- AT4G19985, Acyl-CoA N-acyltransferases (NAT) superfamily protein: ChIP-seq (seedling)
- AT4G20860, FAD-binding Berberine family protein: ChIP-seq (seedling)
- AT4G21310, transmembrane protein, putative (DUF1218): ChIP-seq (seedling)
- CRK29 (AT4G21410), cysteine-rich RLK (RECEPTOR-like protein kinase) 29: ChIP-seq (seedling)
- MIR169g (AT4G21595), ncRNA: ChIP-seq (seedling)
- AT4G21820, binding / calmodulin binding protein: ChIP-seq (seedling)
- EMB1290 (AT4G23250), cysteine-rich receptor-like protein kinase 17: ChIP-seq (seedling)
- AT4G24275, uncharacterized protein: ChIP-seq (seedling)
- AT4G24370, uncharacterized protein: ChIP-seq (seedling)
- AT4G24380, dihydrofolate reductase: ChIP-seq (seedling)
- AT4G24700, uncharacterized protein: ChIP-seq (seedling)
- ATGP4 (AT4G24990), Ubiquitin family protein: ChIP-seq (seedling)
- AMY1 (AT4G25000), alpha-amylase-like protein: ChIP-seq (seedling)
- XTH14 (AT4G25820), xyloglucan endotransglucosylase/hydrolase 14: ChIP-seq (seedling)
- AT4G26230, Ribosomal protein L31e family protein: ChIP-seq (seedling)
- AT4G26240, histone-lysine N-methyltransferase: ChIP-seq (seedling)
- AT4G26280, P-loop containing nucleoside triphosphate hydrolases superfamily protein: ChIP-seq (seedling)
- AT4G26370, antitermination NusB domain-containing protein: ChIP-seq (seedling)
- SUMO1 (AT4G26840), small ubiquitin-like modifier 1: ChIP-seq (seedling)
- AT4G27090, Ribosomal protein L14: ChIP-seq (seedling)
- AT4G27390, uncharacterized protein: ChIP-seq (seedling)
- AT4G28180, uncharacterized protein: ChIP-seq (seedling)
- AAC3 (AT4G28390), ADP/ATP carrier 3: ChIP-seq (seedling)
- ABCB24 (AT4G28620), ABC transporter of the mitochondrion 2: ChIP-seq (seedling)
- AT4G29100, basic helix-loop-helix (bHLH) DNA-binding superfamily protein: ChIP-seq (seedling)
- ATMND1 (AT4G29170), Mnd1 family protein: ChIP-seq (seedling)
- AT4G29790, serine/arginine repetitive matrix protein: ChIP-seq (seedling)
- VIP3 (AT4G29830), Transducin/WD40 repeat-like superfamily protein: ChIP-seq (seedling)
- MTO2 (AT4G29840), Pyridoxal-5'-phosphate-dependent enzyme family protein: ChIP-seq (seedling)
- AT4G30010, ATP-dependent RNA helicase: ChIP-seq (seedling)
- AT4G30470, NAD(P)-binding Rossmann-fold superfamily protein: ChIP-seq (seedling)
- BRS1 (AT4G30610), alpha/beta-Hydrolases superfamily protein: ChIP-seq (seedling)
- AT4G30680, Initiation factor eIF-4 gamma, MA3: ChIP-seq (seedling)
- SDG4 (AT4G30860), SET domain group 4: ChIP-seq (seedling)
- AT4G31070, PPR superfamily protein: ChIP-seq (seedling)
- AT4G31248, ncRNA: ChIP-seq (seedling)
- AT4G31330, transmembrane protein, putative (Protein of unknown function, DUF599): ChIP-seq (seedling)
- CYP83B1 (AT4G31500), cytochrome P450, family 83, subfamily B, polypeptide 1: ChIP-seq (seedling)
- AT4G31810, ATP-dependent caseinolytic (Clp) protease/crotonase family protein: ChIP-seq (seedling)
- AT4G32270, Ubiquitin-like superfamily protein: ChIP-seq (seedling)
- SHS1 (AT4G32400), Mitochondrial substrate carrier family protein: ChIP-seq (seedling)
- AT4G32680, uncharacterized protein: ChIP-seq (seedling)
- GLB3 (AT4G32690), hemoglobin 3: ChIP-seq (seedling)
- AT4G33400, Vacuolar import/degradation, Vid27-related protein: ChIP-seq (seedling)
- SPPL1 (AT4G33410), SIGNAL PEPTIDE PEPTIDASE-LIKE 1: ChIP-seq (seedling)
- PAA1 (AT4G33520), P-type ATP-ase 1: ChIP-seq (seedling)
- AT4G33960, uncharacterized protein: ChIP-seq (seedling)
- RRTF1 (AT4G34410), redox responsive transcription factor 1: ChIP-seq (seedling)
- SQS2 (AT4G34650), squalene synthase 2: ChIP-seq (seedling)
- AT4G34950, Major facilitator superfamily protein: ChIP-seq (seedling)
- AT4G35820, 2-oxoglutarate (2OG) and Fe(II)-dependent oxygenase superfamily protein: ChIP-seq (seedling)
- ALDH3F1 (AT4G36250), aldehyde dehydrogenase 3F1: ChIP-seq (seedling)
- HOS3-1 (AT4G36830), GNS1/SUR4 membrane protein family: ChIP-seq (seedling)
- SPT (AT4G36930), basic helix-loop-helix (bHLH) DNA-binding superfamily protein: ChIP-seq (seedling)
- PLP4 (AT4G37050), PATATIN-like protein 4: ChIP-seq (seedling)
- AT4G37110, Zinc-finger domain of monoamine-oxidase A repressor R1: ChIP-seq (seedling)
- AT4G37130, hydroxyproline-rich glycoprotein family protein: ChIP-seq (seedling)
- CYP81F3 (AT4G37400), cytochrome P450, family 81, subfamily F, polypeptide 3: ChIP-seq (seedling)
- mtHsc70-1 (AT4G37910), mitochondrial heat shock protein 70-1: ChIP-seq (seedling)
- SHM1 (AT4G37930), serine transhydroxymethyltransferase 1: ChIP-seq (seedling)
- AT4G38330, hemolysin-III integral membrane-like protein: ChIP-seq (seedling)
- LAZ1 (AT4G38360), organic solute transporter ostalpha protein (DUF300): ChIP-seq (seedling)
- BPC5 (AT4G38910), basic pentacysteine 5: ChIP-seq (seedling)
- VHA-C3 (AT4G38920), vacuolar-type H[+]-ATPase C3: ChIP-seq (seedling)
- AT4G39235, uncharacterized protein: ChIP-seq (seedling)
- WRKY13 (AT4G39410), WRKY DNA-binding protein 13: ChIP-seq (seedling)
- SAMC1 (AT4G39460), S-adenosylmethionine carrier 1: ChIP-seq (seedling)
- EMB2453 (AT4G39620), Tetratricopeptide repeat (TPR)-like superfamily protein: ChIP-seq (seedling)
- AT4G39795, hypothetical protein (DUF581): ChIP-seq (seedling)
- CYP79B2 (AT4G39950), cytochrome P450, family 79, subfamily B, polypeptide 2: ChIP-seq (seedling)
- AT4G39955, alpha/beta-Hydrolases superfamily protein: ChIP-seq (seedling)
- AT5G01380, Homeodomain-like superfamily protein: ChIP-seq (seedling)
- APD2 (AT5G01450), RING/U-box superfamily protein: ChIP-seq (seedling)
- ROPGEF7 (AT5G02010), RHO guanyl-nucleotide exchange factor 7: ChIP-seq (seedling)
- PCS1 (AT5G02190), Eukaryotic aspartyl protease family protein: ChIP-seq (seedling)
- HTA12 (AT5G02560), histone H2A 12: ChIP-seq (seedling)
- SGR9 (AT5G02750), RING/U-box superfamily protein: ChIP-seq (seedling)
- CDL1 (AT5G02800), Protein kinase superfamily protein: ChIP-seq (seedling)
- AT5G02830, Tetratricopeptide repeat (TPR)-like superfamily protein: ChIP-seq (seedling)
- LCL1 (AT5G02840), LHY/CCA1-like 1: ChIP-seq (seedling)
- AT5G03350, Legume lectin family protein: ChIP-seq (seedling)
- AT5G03450, Transducin/WD40 repeat-like superfamily protein: ChIP-seq (seedling)
- AT5G03495, RNA-binding (RRM/RBD/RNP motifs) family protein: ChIP-seq (seedling)
- SBE2.2 (AT5G03650), starch branching enzyme 2.2: ChIP-seq (seedling)
- PTL (AT5G03680), Duplicated homeodomain-like superfamily protein: ChIP-seq (seedling)
- AT5G03795, Exostosin family protein: ChIP-seq (seedling)
- BTR1L (AT5G04430), binding to TOMV RNA 1L (long form): ChIP-seq (seedling)
- AT5G04500, glycosyltransferase family protein 47: ChIP-seq (seedling)
- CHIL (AT5G05270), Chalcone-flavanone isomerase family protein: ChIP-seq (seedling)
- NFXL2 (AT5G05660), NF-X1-type zinc finger protein NFXL2: ChIP-seq (seedling)
- AT5G06280, uncharacterized protein: ChIP-seq (seedling)
- AT5G06400, Pentatricopeptide repeat (PPR) superfamily protein: ChIP-seq (seedling)
- AT5G06570, alpha/beta-Hydrolases superfamily protein: ChIP-seq (seedling)
- AT5G06810, transcription termination factor family protein: ChIP-seq (seedling)
- SRF2 (AT5G06820), STRUBBELIG-receptor family 2: ChIP-seq (seedling)
- AT5G07090, Ribosomal protein S4 (RPS4A) family protein: ChIP-seq (seedling)
- AT5G07330, NFU1 iron-sulfur cluster protein: ChIP-seq (seedling)
- AT5G07340, Calreticulin family protein: ChIP-seq (seedling)
- AT5G07790, uncharacterized protein: ChIP-seq (seedling)
- AT5G07860, HXXXD-type acyl-transferase family protein: ChIP-seq (seedling)
- AT5G07870, HXXXD-type acyl-transferase family protein: ChIP-seq (seedling)
- AT5G08450, zinc finger CCCH domain protein: ChIP-seq (seedling)
- AT5G08460, GDSL-like Lipase/Acylhydrolase superfamily protein: ChIP-seq (seedling)
- AT5G08580, Calcium-binding EF hand family protein: ChIP-seq (seedling)
- PDE340 (AT5G08610), P-loop containing nucleoside triphosphate hydrolases superfamily protein: ChIP-seq (seedling)
- PPa6 (AT5G09650), pyrophosphorylase 6: ChIP-seq (seedling)
- AT5G10310, EPIDERMAL PATTERNING FACTOR-like protein: ChIP-seq (seedling)
- AT5G10390, Histone superfamily protein: ChIP-seq (seedling)
- AT5G10820, Major facilitator superfamily protein: ChIP-seq (seedling)
- EMP1 (AT5G10840), Endomembrane protein 70 protein family: ChIP-seq (seedling)
- TIM17-3 (AT5G11690), translocase inner membrane subunit 17-3: ChIP-seq (seedling)
- AT5G11810, rhomboid family protein: ChIP-seq (seedling)
- AT5G11960, magnesium transporter, putative (DUF803): ChIP-seq (seedling)
- AT5G12010, nuclease: ChIP-seq (seedling)
- CYS1 (AT5G12140), cystatin-1: ChIP-seq (seedling)
- DiT1 (AT5G12860), dicarboxylate transporter 1: ChIP-seq (seedling)
- CLE40 (AT5G12990), CLAVATA3/ESR-RELATED 40: ChIP-seq (seedling)
- Pnsl5 (AT5G13120), cyclophilin 20-2: ChIP-seq (seedling)
- SAG29 (AT5G13170), senescence-associated gene 29: ChIP-seq (seedling)
- AAC2 (AT5G13490), ADP/ATP carrier 2: ChIP-seq (seedling)
- AT5G14011: ChIP-seq (seedling)
- PHB5 (AT5G14300), prohibitin 5: ChIP-seq (seedling)
- BCCP2 (AT5G15530), biotin carboxyl carrier protein 2: ChIP-seq (seedling)
- AT5G15620, F-box/RNI-like superfamily protein: ChIP-seq (seedling)
- AT5G15802, chaperone: ChIP-seq (seedling)
- CO (AT5G15840), B-box type zinc finger protein with CCT domain-containing protein: ChIP-seq (seedling)
- AT5G15845, ncRNA: ChIP-seq (seedling)
- AT5G16220, Octicosapeptide/Phox/Bem1p family protein: ChIP-seq (seedling)
- AT5G16250, uncharacterized protein: ChIP-seq (seedling)
- AT5G17070, serine/threonine-protein phosphatase 4 regulatory subunit-like protein: ChIP-seq (seedling)
- AT5G17160, aspartic/glutamic acid-rich protein: ChIP-seq (seedling)
- APG5 (AT5G17290), autophagy protein Apg5 family: ChIP-seq (seedling)
- NUFIP (AT5G18440), GATA zinc finger protein: ChIP-seq (seedling)
- AT5G18940, Mo25 family protein: ChIP-seq (seedling)
- AT5G18950, Tetratricopeptide repeat (TPR)-like superfamily protein: ChIP-seq (seedling)
- FRS12 (AT5G18960), FAR1-related sequence 12: ChIP-seq (seedling)
- AT5G19440, NAD(P)-binding Rossmann-fold superfamily protein: ChIP-seq (seedling)
- CDPK19 (AT5G19450), calcium-dependent protein kinase 19: ChIP-seq (seedling)
- AT5G19730, Pectin lyase-like superfamily protein: ChIP-seq (seedling)
- RAP2.11 (AT5G19790), uncharacterized protein: ChIP-seq (seedling)
- GONST4 (AT5G19980), golgi nucleotide sugar transporter 4: ChIP-seq (seedling)
- RAN-1 (AT5G20010), RAS-related nuclear protein-1: ChIP-seq (seedling)
- BCB (AT5G20230), blue-copper-binding protein: ChIP-seq (seedling)
- NdhU (AT5G21430), Chaperone DnaJ-domain superfamily protein: ChIP-seq (seedling)
- AT5G22460, alpha/beta-Hydrolases superfamily protein: ChIP-seq (seedling)
- AT5G22540, transmembrane protein, putative (DUF247): ChIP-seq (seedling)
- AT5G22545, uncharacterized protein: ChIP-seq (seedling)
- AT5G22608, uncharacterized protein: ChIP-seq (seedling)
- RER1 (AT5G22790), reticulata-related 1: ChIP-seq (seedling)
- CDF1 (AT5G23040), cell growth defect factor-like protein (DUF3353): ChIP-seq (seedling)
- AT5G23340, RNI-like superfamily protein: ChIP-seq (seedling)
- HMGB6 (AT5G23420), high-mobility group box 6: ChIP-seq (seedling)
- AT5G23820, MD-2-related lipid recognition domain-containing protein: ChIP-seq (seedling)
- AT5G23910, ATP binding microtubule motor family protein: ChIP-seq (seedling)
- SQP1 (AT5G24150), FAD/NAD(P)-binding oxidoreductase family protein: ChIP-seq (seedling)
- AT5G24155, FAD/NAD(P)-binding oxidoreductase family protein: ChIP-seq (seedling)
- AT5G24260, prolyl oligopeptidase family protein: ChIP-seq (seedling)
- BGLU31 (AT5G24540), beta glucosidase 31: ChIP-seq (seedling)
- LSU2 (AT5G24660), response to low sulfur 2: ChIP-seq (seedling)
- AT5G25070, neurofilament light protein: ChIP-seq (seedling)
- AT5G25265, Hyp O-arabinosyltransferase-like protein: ChIP-seq (seedling)
- RD22 (AT5G25610), BURP domain-containing protein: ChIP-seq (seedling)
- IAA28 (AT5G25890), indole-3-acetic acid inducible 28: ChIP-seq (seedling)
- AT5G25990, core-2/I-branching beta-1,6-N-acetylglucosaminyltransferase family protein: ChIP-seq (seedling)
- AT5G26010, Protein phosphatase 2C family protein: ChIP-seq (seedling)
- AT5G26200, Mitochondrial substrate carrier family protein: ChIP-seq (seedling)
- SHM2 (AT5G26780), serine hydroxymethyltransferase 2: ChIP-seq (seedling)
- AT5G26790, uncharacterized protein: ChIP-seq (seedling)
- DEG14 (AT5G27660), Trypsin family protein with PDZ domain-containing protein: ChIP-seq (seedling)
- CYSD2 (AT5G28020), cysteine synthase D2: ChIP-seq (seedling)
- AT5G28040, DNA-binding storekeeper protein-related transcriptional regulator: ChIP-seq (seedling)
- AT5G33390, glycine-rich protein: ChIP-seq (seedling)
- CCB3 (AT5G36120), cofactor assembly, complex C (B6F): ChIP-seq (seedling)
- AT5G36160, Tyrosine transaminase family protein: ChIP-seq (seedling)
- AT5G36925, uncharacterized protein: ChIP-seq (seedling)
- AT5G37070, hypothetical protein (Protein of unknown function, DUF538): ChIP-seq (seedling)
- AT5G37475, Translation initiation factor eIF3 subunit: ChIP-seq (seedling)
- TCH2 (AT5G37770), EF hand calcium-binding protein family: ChIP-seq (seedling)
- AT5G38240, Protein kinase family protein: ChIP-seq (seedling)
- RBCS2B (AT5G38420), Ribulose bisphosphate carboxylase (small chain) family protein: ChIP-seq (seedling)
- AT5G38640, NagB/RpiA/CoA transferase-like superfamily protein: ChIP-seq (seedling)
- AT5G38700, cotton fiber protein: ChIP-seq (seedling)
- AT5G38890, Nucleic acid-binding, OB-fold-like protein: ChIP-seq (seedling)
- AT5G39580, Peroxidase superfamily protein: ChIP-seq (seedling)
- AT5G39670, Calcium-binding EF-hand family protein: ChIP-seq (seedling)
- AIG2L (AT5G39720), avirulence induced protein 2 like protein: ChIP-seq (seedling)
- HB23 (AT5G39760), homeobox protein 23: ChIP-seq (seedling)
- AT5G40150, Peroxidase superfamily protein: ChIP-seq (seedling)
- AT5G40180, Pmr5/Cas1p GDSL/SGNH-like acyl-esterase family protein: ChIP-seq (seedling)
- ERA1 (AT5G40280), Prenyltransferase family protein: ChIP-seq (seedling)
- AT5G40790, uncharacterized protein: ChIP-seq (seedling)
- AT5G41550, Disease resistance protein (TIR-NBS-LRR class) family: ChIP-seq (seedling)
- AT5G42510, Disease resistance-responsive (dirigent-like protein) family protein: ChIP-seq (seedling)
- AOS (AT5G42650), allene oxide synthase: ChIP-seq (seedling)
- AT5G42690, transcription factor, putative (Protein of unknown function, DUF547): ChIP-seq (seedling)
- ZF3 (AT5G43170), zinc-finger protein 3: ChIP-seq (seedling)
- DCI1 (AT5G43280), delta(3,5),delta(2,4)-dienoyl-CoA isomerase 1: ChIP-seq (seedling)
- AT5G43403, ncRNA: ChIP-seq (seedling)
- AT5G43520, Cysteine/Histidine-rich C1 domain family protein: ChIP-seq (seedling)
- AT5G44320, Eukaryotic translation initiation factor 3 subunit 7 (eIF-3): ChIP-seq (seedling)
- PHT4;6 (AT5G44370), phosphate transporter 4;6: ChIP-seq (seedling)
- AT5G44390, FAD-binding Berberine family protein: ChIP-seq (seedling)
- AT5G44680, DNA glycosylase superfamily protein: ChIP-seq (seedling)
- AT5G44710, 37S ribosomal protein S27: ChIP-seq (seedling)
- AT5G45020, Glutathione S-transferase family protein: ChIP-seq (seedling)
- AT5G45690, histone acetyltransferase (DUF1264): ChIP-seq (seedling)
- AT5G45730, Cysteine/Histidine-rich C1 domain family protein: ChIP-seq (seedling)
- AT5G46150, LEM3 (ligand-effect modulator 3) family protein / CDC50 family protein: ChIP-seq (seedling)
- FLS2 (AT5G46330), flavonol synthase 2: ChIP-seq (seedling)
- AT5G46420, 16S rRNA processing protein RimM family: ChIP-seq (seedling)
- AT5G47170, uncharacterized protein: ChIP-seq (seedling)
- PGLP2 (AT5G47760), 2-phosphoglycolate phosphatase 2: ChIP-seq (seedling)
- ACLB-2 (AT5G49460), ATP citrate lyase subunit B 2: ChIP-seq (seedling)
- AT5G50100, Putative thiol-disulfide oxidoreductase DCC: ChIP-seq (seedling)
- MAB1 (AT5G50850), Transketolase family protein: ChIP-seq (seedling)
- FUM2 (AT5G50950), FUMARASE 2: ChIP-seq (seedling)
- RHD2 (AT5G51060), NADPH/respiratory burst oxidase protein D: ChIP-seq (seedling)
- AT5G51160, Ankyrin repeat family protein: ChIP-seq (seedling)
- OLEO3 (AT5G51210), oleosin3: ChIP-seq (seedling)
- PLE (AT5G51600), Microtubule associated protein (MAP65/ASE1) family protein: ChIP-seq (seedling)
- AT5G51620, Uncharacterized protein family (UPF0172): ChIP-seq (seedling)
- AT5G51770, Protein kinase superfamily protein: ChIP-seq (seedling)
- AT5G52410, oxidoreductase/transition metal ion-binding protein: ChIP-seq (seedling)
- MIR870 (AT5G52797), ncRNA: ChIP-seq (seedling)
- AT5G52820, WD-40 repeat family protein / notchless protein: ChIP-seq (seedling)
- AT5G52930, hypothetical protein (DUF295): ChIP-seq (seedling)
- AT5G52950, LIM domain protein: ChIP-seq (seedling)
- FTSH11 (AT5G53170), FTSH protease 11: ChIP-seq (seedling)
- AGP22 (AT5G53250), arabinogalactan protein 22: ChIP-seq (seedling)
- CB5-E (AT5G53560), cytochrome B5 isoform E: ChIP-seq (seedling)
- AT5G53740, uncharacterized protein: ChIP-seq (seedling)
- AT5G53840, F-box/RNI-like/FBD-like domains-containing protein: ChIP-seq (seedling)
- AT5G53850, haloacid dehalogenase-like hydrolase family protein: ChIP-seq (seedling)
- AT5G53880, uncharacterized protein: ChIP-seq (seedling)
- AT5G53940, Yippee family putative zinc-binding protein: ChIP-seq (seedling)
- AT5G53990, UDP-Glycosyltransferase superfamily protein: ChIP-seq (seedling)
- AT5G54030, Cysteine/Histidine-rich C1 domain family protein: ChIP-seq (seedling)
- U3D (AT5G54075), ncRNA: ChIP-seq (seedling)
- SGP1 (AT5G54840), Ras-related small GTP-binding family protein: ChIP-seq (seedling)
- RAN3 (AT5G55190), RAN GTPase 3: ChIP-seq (seedling)
- PSL4 (AT5G56360), calmodulin-binding protein: ChIP-seq (seedling)
- ATLIG4 (AT5G57160), DNA ligase IV: ChIP-seq (seedling)
- AT5G57410, Afadin/alpha-actinin-binding protein: ChIP-seq (seedling)
- AT5G58100, uncharacterized protein: ChIP-seq (seedling)
- AT5G59400, PGR5-like A protein: ChIP-seq (seedling)
- AT5G59690, Histone superfamily protein: ChIP-seq (seedling)
- AT5G59740, UDP-N-acetylglucosamine (UAA) transporter family: ChIP-seq (seedling)
- RIBA3 (AT5G59750), monofunctional riboflavin biosynthesis protein RIBA 3: ChIP-seq (seedling)
- MYB59 (AT5G59780), myb domain protein 59: ChIP-seq (seedling)
- MBD7 (AT5G59800), methyl-CPG-binding domain 7: ChIP-seq (seedling)
- AT5G60250, zinc finger (C3HC4-type RING finger) family protein: ChIP-seq (seedling)
- AT5G60610, F-box/RNI-like superfamily protein: ChIP-seq (seedling)
- AT5G61190, putative endonuclease or glycosyl hydrolase with C2H2-type zinc finger domain-containing protein: ChIP-seq (seedling)
- AT5G61220, LYR family of Fe/S cluster biogenesis protein: ChIP-seq (seedling)
- GUT1 (AT5G61840), Exostosin family protein: ChIP-seq (seedling)
- AT5G62865, uncharacterized protein: ChIP-seq (seedling)
- AT5G63020, Disease resistance protein (CC-NBS-LRR class) family: ChIP-seq (seedling)
- AT5G63440, hypothetical protein (DUF167): ChIP-seq (seedling)
- PP7 (AT5G63870), serine/threonine phosphatase 7: ChIP-seq (seedling)
- VPS20.1 (AT5G63880), SNF7 family protein: ChIP-seq (seedling)
- RPN5B (AT5G64760), regulatory particle non-ATPase subunit 5B: ChIP-seq (seedling)
- RGF9 (AT5G64770), root meristem growth factor: ChIP-seq (seedling)
- PROPEP2 (AT5G64890), elicitor peptide 2 precursor: ChIP-seq (seedling)
- AT5G66070, RING/U-box superfamily protein: ChIP-seq (seedling)
- ATRAD17 (AT5G66130), RADIATION SENSITIVE 17: ChIP-seq (seedling)
- AT5G66290, uncharacterized protein: ChIP-seq (seedling)
- TRB2 (AT5G67580), Homeodomain-like/winged-helix DNA-binding family protein: ChIP-seq (seedling)
- FRO1 (AT5G67590), ferric reduction oxidase 1: ChIP-seq (seedling)
- AT2G01720, Ribophorin I: ChIP-seq (seedling), motif
- SOS1 (AT2G01980), sodium proton exchanger, putative (NHX7) (SOS1): ChIP-seq (seedling), motif
- AT3G06280, F-box associated ubiquitination effector family protein: ChIP-seq (seedling), motif
- AT3G07830, Pectin lyase-like superfamily protein: ChIP-seq (seedling), motif
- AT3G62380, F-box/associated interaction domain protein: ChIP-seq (seedling), motif
- EMB3135 (AT5G11890), harpin-induced protein: ChIP-seq (seedling), motif
- AT5G18320, ARM repeat superfamily protein: ChIP-seq (seedling), motif
- AT1G12570, Glucose-methanol-choline (GMC) oxidoreductase family protein: ChIP-seq (seedling), motif, motif_CE
- AT1G18940, Nodulin-like / Major Facilitator Superfamily protein: ChIP-seq (seedling), motif, motif_CE
- AT1G27990, uncharacterized protein: ChIP-seq (seedling), motif, motif_CE
- SIAR1 (AT1G44800), nodulin MtN21 /EamA-like transporter family protein: ChIP-seq (seedling), motif, motif_CE
- AT1G77090, thylakoid lumenal protein (Mog1/PsbP/DUF1795-like photosystem II reaction center PsbP family protein): ChIP-seq (seedling), motif, motif_CE
- AT3G15780, uncharacterized protein: ChIP-seq (seedling), motif, motif_CE
- AT3G17520, Late embryogenesis abundant protein (LEA) family protein: ChIP-seq (seedling), motif, motif_CE
- VSR1 (AT3G52850), vacuolar sorting receptor homolog 1: ChIP-seq (seedling), motif, motif_CE
- DJ1F (AT3G54600), Class I glutamine amidotransferase-like superfamily protein: ChIP-seq (seedling), motif, motif_CE
- AT4G36700, RmlC-like cupins superfamily protein: ChIP-seq (seedling), motif, motif_CE
- AT5G26680, 5'-3' exonuclease family protein: ChIP-seq (seedling), motif, motif_CE, motif_DGF (root)
- AT1G67856, RING/U-box superfamily protein: ChIP-seq (seedling), motif, motif_CE, motif_DGF (seed coat)
- PID (AT2G34650), Protein kinase superfamily protein: ChIP-seq (seedling), motif, motif_CE, motif_DGF (seed coat)
- MYB12 (AT2G47460), myb domain protein 12: ChIP-seq (seedling), motif, motif_CE, motif_DGF (seed coat)
- AT4G21020, Late embryogenesis abundant protein (LEA) family protein: ChIP-seq (seedling), motif, motif_CE, motif_DGF (seed coat)
- AT1G04560, AWPM-19-like family protein: ChIP-seq (seedling), motif, motif_CE, motif_DGF (seedling)
- TH1 (AT1G22940), thiamine biosynthesis protein: ChIP-seq (seedling), motif, motif_CE, motif_DGF (seedling)
- HB17 (AT2G01430), homeobox-leucine zipper protein 17: ChIP-seq (seedling), motif, motif_CE, motif_DGF (seedling)
- RLP29 (AT2G42800), receptor like protein 29: ChIP-seq (seedling), motif, motif_CE, motif_DGF (seedling)
- bZIP5 (AT3G49760), basic leucine-zipper 5: ChIP-seq (seedling), motif, motif_CE, motif_DGF (seedling)
- AT3G58450, Adenine nucleotide alpha hydrolases-like superfamily protein: ChIP-seq (seedling), motif, motif_CE, motif_DGF (seedling)
- NOXY2 (AT5G11630), uncharacterized protein: ChIP-seq (seedling), motif, motif_CE, motif_DGF (seedling)
- SDS (AT1G14750), Cyclin family protein: ChIP-seq (seedling), motif, motif_DGF (seed coat)
- AT1G60200, splicing factor PWI domain-containing protein / RNA recognition motif (RRM)-containing protein: ChIP-seq (seedling), motif, motif_DGF (seed coat)
- ABCG7 (AT2G01320), ABC-2 type transporter family protein: ChIP-seq (seedling), motif, motif_DGF (seed coat)
- AT2G21510, DNAJ heat shock N-terminal domain-containing protein: ChIP-seq (seedling), motif, motif_DGF (seed coat)
- AT3G21600, Senescence/dehydration-associated protein-like protein: ChIP-seq (seedling), motif, motif_DGF (seed coat)
- AT1G05440, C-8 sterol isomerase: ChIP-seq (seedling), motif, motif_DGF (seedling)
- AT3G18210, 2-oxoglutarate (2OG) and Fe(II)-dependent oxygenase superfamily protein: ChIP-seq (seedling), motif, motif_DGF (seedling)
- AT3G58180, ARM repeat superfamily protein: ChIP-seq (seedling), motif, motif_DGF (seedling)
- DFB (AT5G05980), DHFS-FPGS homolog B: ChIP-seq (seedling), motif, motif_DGF (seedling)
- PRA1.A2 (AT5G05987), prenylated RAB acceptor 1.A2: ChIP-seq (seedling), motif, motif_DGF (seedling)
- AT5G16090, RAD23 UV excision repair family protein: ChIP-seq (seedling), motif, motif_DGF (seedling)
- SQP2 (AT5G24140), squalene monooxygenase 2: ChIP-seq (seedling), motif, motif_DGF (seedling)
- Cpn60beta3 (AT5G56500), TCP-1/cpn60 chaperonin family protein: ChIP-seq (seedling), motif, motif_DGF (seedling)

Regulon: ABF3 regulon
Regulator gene: AT4G34000, abscisic acid responsive elements-binding factor 3
